Reaction: S-adenosyl-L-methionine:sarcosine N-methyltransferase
KEGG reaction R07243

Equation
S-Adenosyl-L-methionine + Sarcosine <=> S-Adenosyl-L-homocysteine + N,N-Dimethylglycine

Compounds
- S-Adenosyl-L-methionine (C00019, C15H22N6O5S)
- S-Adenosyl-L-homocysteine (C00021, C14H20N6O5S)
- Sarcosine (C00213, C3H7NO2)
- N,N-Dimethylglycine (C01026, C4H9NO2)

Substrate-product pairs
- S-Adenosyl-L-methionine / S-Adenosyl-L-homocysteine (RC00003)
- Sarcosine / N,N-Dimethylglycine (RC00181)

Enzymes
- glycine/sarcosine N-methyltransferase (EC 2.1.1.156)
- sarcosine/dimethylglycine N-methyltransferase (EC 2.1.1.157)
- glycine/sarcosine/dimethylglycine N-methyltransferase (EC 2.1.1.162)

Cross-references
- RHEA: 15456
